MNXR123339: RXN0-6945.c

Reaction: 2-oxo-3-sulfanylpropanoate = hydrogen sulfide + pyruvate
Not balanced or not checked.
Compounds:
- 2-oxo-3-sulfanylpropanoate (MNXM1214; chebi:57678), C3H3O3S, charge -1, SMILES O=C([O-])C(=O)CS
- hydrogen sulfide (MNXM1366460; chebi:29919), HS, charge -1, SMILES [H][S-]
- pyruvate (MNXM23; chebi:15361), C3H3O3, charge -1, SMILES CC(=O)C(=O)[O-]

The same reaction in each source database:
- ModelSEED rxn26463 (RXN0-6945.c): H+ + Mercaptopyruvate = Pyruvate + H2S
